PRPF8: innate immunity interactions
Curated in InnateDB. Organism: Homo sapiens.

- EEB physically associates with PRPF8 (physical association). anti bait coimmunoprecipitation, epithelial cell, prostate gland, PMID 24457600
- RNF2 (RING1B) physically associates with PRPF8 (physical association). anti bait coimmunoprecipitation, epithelial cell, prostate gland, PMID 24457600